Compound: Coagulation factor Xa
KEGG compound C01065
Also called: Thromboplastin

[Properties]
  Sequence: (Light chain) ANSFLEEMKK GHLERECMEE TCSYEEAREV FEDSDKTNEF WNKYKDGDQC ETSPCQNQGK CKDGLGEYTC TCLEGFEGKN CELFTRKLCS LDNGDCDQFC HEEQNSVVCS CARGYTLADN GKACIPTGPY PCGKQTLER (Heavy chain) IVGGQECKDG ECPWQALLIN EENEGFCGGT ILSEFYILTA AHCLYQAKRF KVRVGDRNTE QEEGGEAVHE VEVVIKHNRF TKETYDFDIA VLRLKTPITF RMNVAPACLP ERDWAESTLM TQKTGIVSGF GRTHEKGRQS TRLKMLEVPY VDRNSCKLSS SFIITQNMFC AGYDTKQEDA CQGDSGGPHV TRFKDTYFVT GIVSWGEGCA RKGKYGIYTK VTAFLKWIDR SMKTRGLPKA KSHAPEVITS SPLK (Disulfide bridge: L132-H108)
  Type: Peptide
  Organism: Homo sapiens

[Pathways]
  Complement and coagulation cascades (map04610)

[Networks]
  Coagulation cascade (nt06514)

[Cross-references]
  CAS: 9002-05-5
  ChEBI: 3783
